L-arginine biosynthesis in Pyrococcus abyssi (strain GE5 / Orsay)

Class: Amino-acid biosynthesis

Member: Putative [LysW]-aminoadipate semialdehyde/glutamate semialdehyde transaminase, gene lysJ (PYRAB04430), UniProt Q9V1I4, EC 2.6.1.118, 2.6.1.124
  [amino-group carrier protein]-C-terminal-gamma-(L-lysyl)-L-glutamate + 2-oxoglutarate = [amino-group carrier protein]-C-terminal-N-(1-carboxy-5-oxopentan-1-yl)-L-glutamine + L-glutamate [RHEA:41952]
  [amino-group carrier protein]-C-terminal-gamma-(L-ornithyl)-L-glutamate + 2-oxoglutarate = [amino-group carrier protein]-C-terminal-gamma-(L-glutamyl-5-semialdehyde)-L-glutamate + L-glutamate [RHEA:52672]
  Cofactors: pyridoxal 5'-phosphate
  Location: Cytoplasm
  Function: Involved in both the arginine and lysine biosynthetic pathways.
  Evidence for the pathway: by sequence model
Member: Putative [LysW]-lysine/[LysW]-ornithine hydrolase, gene lysK (PYRAB04440), UniProt Q9V1I3, EC 3.5.1.130, 3.5.1.132
  [amino-group carrier protein]-C-terminal-gamma-(L-lysyl)-L-glutamate + H2O = [amino-group carrier protein]-C-terminal-L-glutamate + L-lysine [RHEA:48684]
  [amino-group carrier protein]-C-terminal-gamma-(L-ornithyl)-L-glutamate + H2O = [amino-group carrier protein]-C-terminal-L-glutamate + L-ornithine [RHEA:52676]
  Cofactors: Zn(2+), Co(2+)
  Location: Cytoplasm
  Function: Catalyzes the release of L-lysine from [LysW]-gamma-L-lysine and the release of L-ornithine from [LysW]-L-ornithine.
  Evidence for the pathway: by sequence model
Member: Putative [LysW]-L-2-aminoadipate/[LysW]-L-glutamate phosphate reductase, gene lysY (PYRAB04410), UniProt Q9V1I6, EC 1.2.1.103, 1.2.1.106
  [amino-group carrier protein]-C-terminal-N-(1-carboxy-5-oxopentan-1-yl)-L-glutamine + phosphate + NADP(+) = [amino-group carrier protein]-C-terminal-N-(1-carboxy-5-phosphooxy-5-oxopentan-1-yl)-L-glutamine + NADPH + H(+) [RHEA:41948]
  [amino-group carrier protein]-C-terminal-gamma-(L-glutamyl-5-semialdehyde)-L-glutamate + phosphate + NADP(+) = [amino-group carrier protein]-C-terminal-gamma-(5-phospho-L-glutamyl)-L-glutamate + NADPH + H(+) [RHEA:52668]
  Location: Cytoplasm
  Evidence for the pathway: by sequence model
Member: Putative [LysW]-aminoadipate/[LysW]-glutamate kinase, gene lysZ (PYRAB04420), UniProt Q9V1I5, EC 2.7.2.17, 2.7.2.19
  [amino-group carrier protein]-C-terminal-N-(1,4-dicarboxybutan-1-yl)-L-glutamine + ATP = [amino-group carrier protein]-C-terminal-N-(1-carboxy-5-phosphooxy-5-oxopentan-1-yl)-L-glutamine + ADP [RHEA:41944]
  [amino-group carrier protein]-C-terminal-gamma-(L-glutamyl)-L-glutamate + ATP = [amino-group carrier protein]-C-terminal-gamma-(5-phospho-L-glutamyl)-L-glutamate + ADP [RHEA:52632]
  Location: Cytoplasm
  Evidence for the pathway: by sequence model

Sub-pathway: L-arginine from L-ornithine and carbamoyl phosphate
Step 1 of 3: Ornithine carbamoyltransferase, gene argF (PYRAB13230), UniProt O93656, EC 2.1.3.3
  carbamoyl phosphate + L-ornithine = L-citrulline + phosphate + H(+) [RHEA:19513]
  Location: Cytoplasm
  Evidence for the pathway: by sequence model
